MNXR196857: reaction in the MetaNetX namespace

Reaction: (E)-4-coumaroyl-CoA + cyanidin 3-O-beta-D-sambubioside = cyanidin 3-O-[6-O-(4-coumaroyl)]-beta-D-sambubioside + H(+) + CoA
Mass and charge balanced.
Compounds:
- (E)-4-coumaroyl-CoA (MNXM1363816; chebi:85008), C30H38N7O18P3S, charge -4, SMILES CC(C)(COP(=O)([O-])OP(=O)([O-])OC[C@H]1O[C@@H](N2C=NC3=C2N=CN=C3N)[C@H](O)[C@@H]1OP(=O)([O-])[O-])[C@@H](O)C(=O)NCCC(=O)NCCSC(=O)/C=C/C1=CC=C(O)C=C1
- cyanidin 3-O-beta-D-sambubioside (MNXM1368197; chebi:74811), C26H29O15, charge 1, SMILES OC[C@H]1O[C@@H](OC2=CC3=C(C=C(O)C=C3O)[O+]=C2C2=CC(O)=C(O)C=C2)[C@H](O[C@@H]2OC[C@@H](O)[C@H](O)[C@H]2O)[C@@H](O)[C@@H]1O
- cyanidin 3-O-[6-O-(4-coumaroyl)]-beta-D-sambubioside (MNXM1368979; metacycM:CPD-16536), C35H34O17, charge 0, SMILES O=C(/C=C/C1=CC=C(O)C=C1)OC[C@H]1O[C@@H](OC2=CC3=C([O-])C=C(O)C=C3[O+]=C2C2=CC(O)=C(O)C=C2)[C@H](O[C@@H]2OC[C@@H](O)[C@H](O)[C@H]2O)[C@@H](O)[C@@H]1O
- H(+) (MNXM1; mnx:PROTON), H, charge 1, SMILES [H+]
- CoA (MNXM727276; chebi:57287), C21H32N7O16P3S, charge -4, SMILES CC(C)(COP(=O)([O-])OP(=O)([O-])OC[C@H]1O[C@@H](N2C=NC3=C2N=CN=C3N)[C@H](O)[C@@H]1OP(=O)([O-])[O-])[C@@H](O)C(=O)NCCC(=O)NCCS
EC numbers: 2.3.1

The same reaction in each source database:
- MetaCyc RXN-15329: cyanidin 3-O-beta-D-sambubioside + (E)-4-coumaroyl-CoA + H+ => cyanidin 3-O-[6-O-(4-coumaroyl)]-beta-D-sambubioside + coenzyme A
